# Cholecystokinin-8
KEGG compound C16114
Also called: CCK-8

[Properties]
- Sequence: Asp O-Sulfo-Tyr Met Gly Trp Met Asp Phe-NH2
- Type: Peptide
- Organism: Homo sapiens

[Pathways]
- Bile secretion (map04976)

[Classification]
- Compounds with biological roles > Hormones and transmitters > Peptide hormones > Cholecystokinin
- Bioactive peptides > Non-endocrine glands secretion peptides > Gut peptide

[Cross-references]
- PubChem: 47205424
- ChEBI: 80327
- NIKKAJI: J236.060H
